One subsystem of Published model iRS1563, a genome-scale metabolic model of Zea mays: 2 reactions and 3 genes.
The model file names no subsystems; reactions are grouped by the subsystem or pathway that their identifiers have in BiGG, VMH, KEGG or MetaCyc, so a group may be only a fragment of its pathway.

1. rxn03653
   NAD+ + CoA + Ethylene oxide <-> NADH + Acetyl-CoA + H+  (cytoplasm)
   Genes: LOC100280420 [GRMZM2G431708] or LOC100273876 [GRMZM2G041694]

2. rxn03791
   H+ + Trichloroethene <-> Hydrochloric acid + trans-1,2-Dichloroethene  (cytoplasm)
   Genes: LOC100281175 [GRMZM2G089021]

Subsystem: Chloroalkane and chloroalkene degradation